# MRGPRF
Organism: Homo sapiens
Identifier: Q96AM1
Protein name: Mas-related G protein-coupled receptor member F

Regulation collected from pathway and interaction resources:
hsa-miR-1258 targets the mRNA of MRGPRF [miRTarBase; PMID 24554664]

Intercellular roles and location: cell surface, extracellular, intracellular, plasma membrane, plasma membrane transmembrane, receptor, transmembrane